DPAGT1 (Homo sapiens): relations recorded in Recon X
These relations were computed from reaction records, so a cited paper may support only one of the underlying steps.

DPAGT1 catalyses a step that follows the step catalysed by GALE; SLC35D2 [PMID 15082721, 15607426]; UAP1 [PMID 8025165, 9451016, 9603950, 11707391, 12872255, 22492991 and 1 more]; UAP1L1 [PMID 9603950].
DPAGT1 catalyses a step that precedes the step catalysed by CMPK1 [PMID 10462544, 11912132]; NT5C3A [PMID 11795870]; SLC35A2 [PMID 8889805, 9010752, 9399569, 9562625, 11784306]; SLC35A3 [PMID 1730575, 3093474, 10393322, 15082721, 15607426, 15911612]; SLC35B4 [PMID 1730575, 3093474, 10393322, 15082721, 15607426, 15911612]; SLC35D1 [PMID 11322953]; SLC35D2 [PMID 1730575, 3093474, 10393322, 15082721, 15607426, 15911612].
DPAGT1 controls consumption of UDP-N-acetyl-alpha-D-glucosamine(2-) [PMID 9451016, 12872255, 22492991, 22742743]; dolichyl phosphate(2-) [PMID 9451016, 12872255, 22492991, 22742743].
DPAGT1 controls production of N-acetyl-D-glucosaminyldiphosphodolichol [PMID 9451016, 12872255, 22742743]; uridine 5'-monophosphate(2-) [PMID 9451016, 12872255, 22742743].